Organism: Bacillus sp. (strain ULM1)

Sub-pathway: L-threonine from L-aspartate
Step 5 of 5: Threonine synthase, gene thrC, UniProt P09123, EC 4.2.3.1
  O-phospho-L-homoserine + H2O = L-threonine + phosphate [RHEA:10840]
  Cofactors: pyridoxal 5'-phosphate
  Function: Catalyzes the gamma-elimination of phosphate from L-phosphohomoserine and the beta-addition of water to produce L-threonine.

Pathway: L-threonine biosynthesis (amino-acid biosynthesis) in Bacillus sp. (strain ULM1).
